Organism: Homo sapiens
Source: UniProt family, family

Members (14):
- 113, ERVK-18, ERVK-19, ERVK-21, ERVK-24, ERVK-25, ERVK-5, ERVK-6, ERVK-7, ERVK-8, ERVK-9, ERVK11-1, ERVK13-1, HERVK

Category: Beta type-B retroviral envelope protein